agrin in postsynaptic differentiation

Organism: Homo sapiens
Source: BioCarta (as imported by the Pathway Interaction Database) agrpathway

Steps (the source gives no order; links and order are inferred where one step's product is used by another):

Step 1. Complex assembly
Inputs: agrin/Integrin-alpha/Integrin-beta/dystroglycan 1/SRC/FAK/Paxillin/PKL/PIX/PAKs/dystrophin/actin + Laminin [extracellular region]
Outputs: agrin/Integrin-alpha/Integrin-beta/dystroglycan 1/SRC/FAK/Paxillin/PKL/PIX/PAKs/dystrophin/actin/laminin
Where:
  agrin/Integrin-alpha/Integrin-beta/dystroglycan 1/SRC/FAK/Paxillin/PKL/PIX/PAKs/dystrophin/actin = complex of FAK (PTK2), SRC, agrin (AGRN), Paxillin (PXN), Integrin-beta (ITGB1), PIX, PAKs, Integrin-alpha (ITGA1), Actin (ACTA1), PKL (GIT2), dystroglycan 1 (DAG1), dystrophin (DMD)
  PIX = any of ARHGEF7, ARHGEF6
  PAKs = any of PAK7 (PAK5), PAK3, PAK1, PAK6, PAK2, PAK4
  Laminin = any of laminin alpha 1 (LAMA1), laminin gamma 3 (LAMC3), laminin alpha 2 (LAMA2), laminin beta 1 (LAMB1), laminin gamma 1 (LAMC1), laminin beta 2 (LAMB2), laminin alpha 4 (LAMA4), laminin alpha 5 (LAMA5), laminin gamma 2 (LAMC2), laminin beta 3 (LAMB3), laminin alpha 3 (LAMA3)
  agrin/Integrin-alpha/Integrin-beta/dystroglycan 1/SRC/FAK/Paxillin/PKL/PIX/PAKs/dystrophin/actin/laminin = complex of FAK (PTK2), SRC, agrin (AGRN), Laminin, Paxillin (PXN), Integrin-beta (ITGB1), PIX, PAKs, Integrin-alpha (ITGA1), Actin (ACTA1), PKL (GIT2), dystroglycan 1 (DAG1), dystrophin (DMD)
Followed by: step 2, step 3, step 16, step 15

Step 2.
Inputs: RAC1 + gtp
Outputs: RAC1 {active} + guanosine diphosphate
Catalyst: agrin/Integrin-alpha/Integrin-beta/dystroglycan 1/SRC/FAK/Paxillin/PKL/PIX/PAKs/dystrophin/actin/laminin
Followed by: step 6, step 14, step 9

Step 3.
Inputs: cdc42
Outputs: cdc42 {active}
Catalyst: agrin/Integrin-alpha/Integrin-beta/dystroglycan 1/SRC/FAK/Paxillin/PKL/PIX/PAKs/dystrophin/actin/laminin
Followed by: step 13, step 8, step 4

Step 4.
Inputs: MUSK/DVL/PAKs
Outputs: MUSK/DVL/PAKs {active}
Catalyst: cdc42 {active}
Where:
  MUSK/DVL/PAKs = complex of MUSK, PAKs, DVL (DVL1)
  MUSK/DVL/PAKs {active} = complex of MUSK, PAKs, DVL (DVL1)
Followed by: step 7, step 5

Step 5.
Inputs: RAC1
Outputs: RAC1 {active}
Catalyst: MUSK/DVL/PAKs {active}
Followed by: step 6, step 14, step 9

Step 6.
Inputs: MUSK/DVL/PAKs
Outputs: MUSK/DVL/PAKs {active}
Catalyst: RAC1 {active}
Followed by: step 7, step 5

Step 7.
Inputs: cdc42
Outputs: cdc42 {active}
Catalyst: MUSK/DVL/PAKs {active}
Followed by: step 13, step 8, step 4

Step 8.
Inputs: JNK (MAPK8)
Outputs: JNK (MAPK8) {active} [cytoplasm]
Catalyst: cdc42 {active}
Followed by: step 10

Step 9.
Inputs: JNK (MAPK8)
Outputs: JNK (MAPK8) {active} [cytoplasm]
Catalyst: RAC1 {active}
Followed by: step 10

Step 10. Transport
Inputs: JNK (MAPK8) {active} [cytoplasm]
Outputs: JNK (MAPK8) {active} [nucleus]
Followed by: step 11, step 12

Step 11.
Inputs: c-JUN
Outputs: c-JUN {active}
Location: nucleus
Catalyst: JNK (MAPK8) {active}
Followed by: step 26, step 29

Step 12.
Inputs: SP1
Outputs: SP1 {active}
Location: nucleus
Catalyst: JNK (MAPK8) {active}
Followed by: step 23, step 22

Step 13.
Inputs: cortactin (CTTN)
Outputs: cortactin (CTTN) {active}
Catalyst: cdc42 {active}
Followed by: step 16

Step 14.
Inputs: cortactin (CTTN)
Outputs: cortactin (CTTN) {active}
Catalyst: RAC1 {active}
Followed by: step 16

Step 15.
Inputs: cortactin (CTTN)
Outputs: cortactin (CTTN) {active}
Catalyst: agrin/Integrin-alpha/Integrin-beta/dystroglycan 1/SRC/FAK/Paxillin/PKL/PIX/PAKs/dystrophin/actin/laminin
Followed by: step 16

Step 16. Complex assembly
Inputs: agrin/Integrin-alpha/Integrin-beta/dystroglycan 1/SRC/FAK/Paxillin/PKL/PIX/PAKs/dystrophin/actin/laminin + cortactin (CTTN) {active}
Outputs: agrin/Integrin-alpha/Integrin-beta/dystroglycan 1/SRC/FAK/Paxillin/PKL/PIX/PAKs/dystrophin/actin/laminin/cortactin
Where:
  agrin/Integrin-alpha/Integrin-beta/dystroglycan 1/SRC/FAK/Paxillin/PKL/PIX/PAKs/dystrophin/actin/laminin/cortactin = complex of FAK (PTK2), SRC, agrin (AGRN), Laminin, Paxillin (PXN), Integrin-beta (ITGB1), PIX, PAKs, cortactin (CTTN) {active}, Integrin-alpha (ITGA1), Actin (ACTA1), PKL (GIT2), dystroglycan 1 (DAG1), dystrophin (DMD)
Followed by: step 30

Step 17. Complex assembly
Inputs: ERBB1 (EGFR) + neuregulin [extracellular region]
Outputs: neuregulin/ErbB1
Where:
  neuregulin = any of NRG3, NRG2, NRG1
  neuregulin/ErbB1 = complex of ERBB1 (EGFR), neuregulin
Followed by: step 18

Step 18.
Inputs: ERK1 (MAPK3) + ERK2 (MAPK1)
Outputs: ERK1 (MAPK3) {active} + ERK2 (MAPK1) {active}
Location: cytoplasm
Catalyst: neuregulin/ErbB1
Followed by: step 19

Step 19. Transport
Inputs: ERK1 (MAPK3) {active} [cytoplasm] + ERK2 (MAPK1) {active} [cytoplasm]
Outputs: ERK2 (MAPK1) {active} [nucleus] + ERK1 (MAPK3) {active} [nucleus]
Followed by: step 20, step 21, step 24, step 25

Step 20.
Inputs: SP1
Outputs: SP1 {active}
Location: nucleus
Catalyst: ERK1 (MAPK3) {active}
Followed by: step 23, step 22

Step 21.
Inputs: SP1
Outputs: SP1 {active}
Location: nucleus
Catalyst: ERK2 (MAPK1) {active}
Followed by: step 23, step 22

Step 22. Gene expression
Product: Ach R
Location: cytoplasm
Positive regulators: SP1 {active} [nucleus]
Where:
  Ach R = any of AchR-M1 (CHRM1), Nicotinic cholinergic receptor 1 alpha polypeptide (CHRNA1)
Followed by: step 27

Step 23. Gene expression
Product: utrophin (UTRN)
Positive regulators: SP1 {active} [nucleus]
Followed by: step 30

Step 24.
Inputs: c-JUN
Outputs: c-JUN {active}
Location: nucleus
Catalyst: ERK1 (MAPK3) {active}
Followed by: step 26, step 29

Step 25.
Inputs: c-JUN
Outputs: c-JUN {active}
Location: nucleus
Catalyst: ERK2 (MAPK1) {active}
Followed by: step 26, step 29

Step 26. Gene expression
Product: Ach R
Location: cytoplasm
Positive regulators: c-JUN {active} [nucleus]
Followed by: step 27

Step 27. Transport
Inputs: Ach R [cytoplasm]
Outputs: Ach R
Followed by: step 28

Step 28. Complex assembly
Inputs: Ach R + RAPSYN (RAPSN)
Outputs: Ach R/RAPSYN
Where:
  Ach R/RAPSYN = complex of RAPSYN (RAPSN), Ach R
Followed by: step 30

Step 29. Gene expression
Product: utrophin (UTRN)
Positive regulators: c-JUN {active} [nucleus]
Followed by: step 30

Step 30. Complex assembly
Inputs: utrophin (UTRN) + agrin/Integrin-alpha/Integrin-beta/dystroglycan 1/SRC/FAK/Paxillin/PKL/PIX/PAKs/dystrophin/actin/laminin/cortactin + Ach R/RAPSYN
Outputs: agrin/Integrin-alpha/Integrin-beta/dystroglycan 1/SRC/FAK/Paxillin/PKL/PIX/PAKs/dystrophin/actin/laminin/cortactin/Ach R/RAPSYN/utrophin
Where:
  agrin/Integrin-alpha/Integrin-beta/dystroglycan 1/SRC/FAK/Paxillin/PKL/PIX/PAKs/dystrophin/actin/laminin/cortactin/Ach R/RAPSYN/utrophin = complex of RAPSYN (RAPSN), Ach R, FAK (PTK2), SRC, agrin (AGRN), Laminin, Paxillin (PXN), Integrin-beta (ITGB1), PIX, PAKs, cortactin (CTTN) {active}, Integrin-alpha (ITGA1), utrophin (UTRN), Actin (ACTA1), PKL (GIT2), dystroglycan 1 (DAG1), dystrophin (DMD)

Members (47): ACTA1, AGRN, ARHGEF6, ARHGEF7, CDC42, CHRM1, CHRNA1, CTTN, DAG1, DMD, DVL1, EGFR, GIT2, ITGA1, ITGB1, JUN, LAMA1, LAMA2, LAMA3, LAMA4, LAMA5, LAMB1, LAMB2, LAMB3, LAMC1, LAMC2, LAMC3, MAPK1, MAPK3, MAPK8, MUSK, NRG1, NRG2, NRG3, PAK1, PAK2, PAK3, PAK4, PAK5, PAK6, PTK2, PXN, RAC1, RAPSN, SP1, SRC, UTRN